RHEA:16877: sulfinoalanine decarboxylase

Enzyme classification: EC 4.1.1.29, sulfinoalanine decarboxylase
Equation: 3-sulfino-L-alanine + H(+) = hypotaurine + CO2
Left side:
- 3-sulfino-L-alanine [3-sulfino-L-alanine(1−)]: CHEBI:61085; formula C3H6NO4S, charge -1; SMILES [NH3+][C@@H](CS(=O)[O-])C(=O)[O-]
- H(+) [hydron]: CHEBI:15378; formula H, charge 1; SMILES [H+]
Right side:
- hypotaurine [hypotaurine zwitterion]: CHEBI:57853; formula C2H7NO2S, charge 0; SMILES [NH3+]CCS(=O)[O-]
- CO2 [carbon dioxide]: CHEBI:16526; formula CO2, charge 0; SMILES O=C=O
Reaction SMILES (left to right): [NH3+][C@@H](CS(=O)[O-])C(=O)[O-].[H+]>>[NH3+]CCS(=O)[O-].O=C=O
Status: approved, chemically balanced.
Gene Ontology function: GO:0004782 sulfinoalanine decarboxylase activity
Cross-references: Reactome R-HSA-1655443.5; Reactome R-HSA-6814165.4; MetaCyc SULFINOALANINE-DECARBOXYLASE-RXN; KEGG R02466

Enzymes curated in Swiss-Prot (9 proteins, 7 organisms):
- Homo sapiens (Human): GADL1, Acidic amino acid decarboxylase GADL1 (Q6ZQY3; experimental; PMID:23038267); CSAD, Cysteine sulfinic acid decarboxylase (Q9Y600; by similarity)
- Mus musculus (Mouse): Gadl1, Acidic amino acid decarboxylase GADL1 (Q80WP8; experimental; PMID:26327310); Csad, Cysteine sulfinic acid decarboxylase (Q9DBE0; experimental; PMID:26327310)
- Pyrococcus horikoshii (strain ATCC 700860 / DSM 12428 / JCM 9974 / NBRC 100139 / OT-3): mfnA, L-aspartate/L-glutamate decarboxylase (O58679; experimental; PMID:19129626)
- Unknown prokaryotic organism: undec1A, Cysteine/Cysteine sulfinic acid decarboxylase (A0A2I9; experimental; PMID:29796005)
- Bos taurus (Bovine): GADL1, Acidic amino acid decarboxylase GADL1 (A6QM00; by similarity)
- Rattus norvegicus (Rat): Csad, Cysteine sulfinic acid decarboxylase (Q64611; by similarity)
- Xenopus tropicalis (Western clawed frog) (Silurana tropicalis): gadl1, Acidic amino acid decarboxylase GADL1 (Q28D99; by similarity)

Literature: PMID:23038267, PMID:236774, PMID:19129626
